reduced-(S)-usnate:NAD+ oxidoreductase (ether-bond-forming)
KEGG reaction R07345

## Equation
(-)-Usnic acid + NADH + H+ <=> (6R)-2-Acetyl-6-(3-acetyl-2,4,6-trihydroxy-5-methylphenyl)-3-hydroxy-6-methyl-2,4-cyclohexadien-1-one + NAD+

## Compounds
NAD+ (C00003, C21H28N7O14P2)
NADH (C00004, C21H29N7O14P2)
H+ (C00080, H)
(-)-Usnic acid (C10101, C18H16O7)
(6R)-2-Acetyl-6-(3-acetyl-2,4,6-trihydroxy-5-methylphenyl)-3-hydroxy-6-methyl-2,4-cyclohexadien-1-one (C15591, C18H18O7)

## Substrate-product pairs
NAD+ / NADH (RC00001)
(-)-Usnic acid / (6R)-2-Acetyl-6-(3-acetyl-2,4,6-trihydroxy-5-methylphenyl)-3-hydroxy-6-methyl-2,4-cyclohexadien-1-one (RC02038)

## Enzymes
(S)-usnate reductase (EC 1.1.1.199)

## Cross-references
RHEA: 21879
